Reaction: cholesterol + (10Z)-heptadecenoic acid = Cholest-5-En-3B-Yl (9Z-Heptadecenoate) + H2O
Mass and charge balanced.
Compounds:
- cholesterol (MNXM726122; chebi:16113), C27H46O, charge 0, SMILES CC(C)CCC[C@@H](C)[C@H]1CC[C@H]2[C@@H]3CC=C4C[C@@H](O)CC[C@]4(C)[C@H]3CC[C@]12C
- (10Z)-heptadecenoic acid (MNXM727337; chebi:75094), C17H32O2, charge 0, SMILES CCCCCC/C=C\CCCCCCCCC(=O)O
- Cholest-5-En-3B-Yl (9Z-Heptadecenoate) (MNXM744568; biggM:M01454), C44H76O2, charge 0, SMILES CCCCCCC/C=C\CCCCCCCC(=O)O[C@H]1CC[C@@]2(C)C(=CCC3C4CCC([C@H](C)CCCC(C)C)[C@@]4(C)CCC32)C1
- H2O (WATER; mnx:WATER), H2O, charge 0, SMILES [H]O[H]

The same reaction in each source database:
- BiGG: H+ + Chsterol c + 10Z-Heptadecenoic Acid = H2O H2O + Cholest-5-En-3B-Yl (9Z-Heptadecenoate)

Names: Steryl-Ester Acylhydrolase

Source identifiers: BiGG HMR_3695
MetaNetX MNXR158775
